Relations of Homo sapiens CDK2AP1 in Comparative Toxicogenomics Database, through Pathway Commons
This database curates links between chemicals and genes. Its gene-to-gene pairs are inferred by rule, often only because both genes are linked to the same chemical, so the cited papers may not show a direct effect.

CDK2AP1 has its state changed by AQP7 [PMID 11972053, 32406909]; AQP9 [PMID 11972053, 19341753, 32406909]; AS3MT [PMID 28537708, 32406909]; CTSL [PMID 23968587, 32406909]; GSTO1 [PMID 16930657, 32406909]; PNP [PMID 12928150, 19248796, 32406909]; SLCO1B1 [PMID 16479312, 32406909].
CDK2AP1 is affected by 17beta-hydroxy-17-methylestra-4,9,11-trien-3-one [PMID 17010196]; N(alpha)-methyl-L-tryptophan [PMID 31054353]; aflatoxin B1 [PMID 22100608]; all-trans-retinoic acid [PMID 33167477]; arsenite(3-) [PMID 32406909]; atrazine [PMID 22378314]; benzo[a]pyrene [PMID 27901495]; bisphenol A [PMID 25181051, 30903817, 31601247]; cisplatin [PMID 19561079, 27594783]; cobalt dichloride [PMID 19320972, 24386269]; cyclosporin A [PMID 25562108, 27989131]; fulvestrant [PMID 31601247]; pinosylvin [PMID 23333577]; sodium arsenite [PMID 34032870]; temozolomide [PMID 31758290]; valproic acid [PMID 20546886, 21427059, 25979313, 28001369, 29154799].
CDK2AP1 is in a complex with G3BP1.